AZIN2 (Homo sapiens): relations recorded in Recon X
These relations were computed from reaction records, so a cited paper may support only one of the underlying steps.

AZIN2 catalyses a step that follows the step catalysed by SLC25A15 [PMID 14598172, 14752610]; SLC25A2 [PMID 14598172, 14752610].
AZIN2 catalyses a step that precedes the step catalysed by AGMAT [PMID 11804860, 11914032, 14738999, 14752610, 15028567, 15465778].
AZIN2 controls consumption of L-argininium(1+) [PMID 14738999, 14752610].
AZIN2 controls production of agmatinium(2+) [PMID 14738999, 14752610].